Reaction: H2O + N4-(Acetyl-beta-D-glucosaminyl)asparagine <-> L-Aspartate + N-Acetyl-beta-D-glucosaminylamine (SABIO-RK)

Elizabethkingia meningoseptica: N4-(beta-N-acetylglucosaminyl)-L-asparaginase (EC 3.5.1.26). Source: Site-directed mutagenesis of essential residues involved in the mechanism of bacterial glycosylasparaginase (PMID 9545303).
  - H2O + N4-(Acetyl-beta-D-glucosaminyl)asparagine => L-Aspartate + N-Acetyl-beta-D-glucosaminylamine; recombinant; pH 7.5, 37 °C; Km(N4-(Acetyl-beta-D-glucosaminyl)asparagine) 8.5e-05 ± 4e-06 M, kcat 16 ± 2 s^-1, concentration(N4-(Acetyl-beta-D-glucosaminyl)asparagine) 0 to 0.0005 M, kcat/Km(N4-(Acetyl-beta-D-glucosaminyl)asparagine) 1.9e+05 M^-1 s^-1, concentration(unknown compound) 0.000533 mg/ml
  - H2O + N4-(Acetyl-beta-D-glucosaminyl)asparagine => N-Acetyl-beta-D-glucosaminylamine + L-Aspartate
  - H2O + N4-(Acetyl-beta-D-glucosaminyl)asparagine => L-Aspartate + N-Acetyl-beta-D-glucosaminylamine
  - N4-(Acetyl-beta-D-glucosaminyl)asparagine + H2O => L-Aspartate + N-Acetyl-beta-D-glucosaminylamine
  - N4-(Acetyl-beta-D-glucosaminyl)asparagine + H2O => N-Acetyl-beta-D-glucosaminylamine + L-Aspartate
Homo sapiens: N4-(beta-N-acetylglucosaminyl)-L-asparaginase (EC 3.5.1.26), AGA (P20933). Source: Substrate specificity and reaction mechanism of human glycoasparaginase. The N-glycosidic linkage of various glycoasparagines is cleaved through a reaction mechanism similar to L-asparaginase (PMID 1551892).
  - H2O + N4-(Acetyl-beta-D-glucosaminyl)asparagine => L-Aspartate + N-Acetyl-beta-D-glucosaminylamine; tissue leukocyte; pH 7.5; Km(N4-(Acetyl-beta-D-glucosaminyl)asparagine) 0.00011 M, concentration(unknown compound) 0.004 to 0.016 mg/ml, concentration(N4-(Acetyl-beta-D-glucosaminyl)asparagine) 0 to 0.005 M, kcat 5.55 s^-1
Homo sapiens: N4-(beta-N-acetylglucosaminyl)-L-asparaginase (EC 3.5.1.26), AGA (P20933). Source: Recombinant human glycosylasparaginase catalyzes hydrolysis of L-asparagine (PMID 9257709).
  - H2O + N4-(Acetyl-beta-D-glucosaminyl)asparagine => L-Aspartate + N-Acetyl-beta-D-glucosaminylamine; tissue placenta; rate law Michaelis-Menten; recombinant; pH 7.5, 22 °C; concentration(unknown compound) 0.0036 mg/ml, Vmax 1.205e-07 M s^-1, concentration(N4-(Acetyl-beta-D-glucosaminyl)asparagine) 0.0001 to 0.002 M, Km(N4-(Acetyl-beta-D-glucosaminyl)asparagine) 0.000208 M
  - H2O + N4-(Acetyl-beta-D-glucosaminyl)asparagine => N-Acetyl-beta-D-glucosaminylamine + L-Aspartate; tissue placenta; inhibited by L-Asparagine; rate law Competitive inhibition; recombinant; pH 7.5, 22 °C; concentration(unknown compound) 0.0036 mg/ml, concentration(N4-(Acetyl-beta-D-glucosaminyl)asparagine) 0.0001 to 0.0016 M, Ki(L-Asparagine) 0.000454 M, concentration(L-Asparagine) 0 to 0.005 M